EC 1.5.3.2: N-methyl-L-amino-acid oxidase

Reaction catalysed:
- an N-methyl-L-amino acid + O2 + H2O = an L-alpha-amino acid + formaldehyde + H2O2
Class: Oxidoreductases (EC 1.-.-.-) > Acting on the CH-NH group of donors (EC 1.5.-.-) > With oxygen as acceptor (EC 1.5.3.-)
Rhea reactions: an N-methyl-L-amino acid + O2 + H2O = an L-alpha-amino acid + formaldehyde + H2O2 (RHEA:11472)
